Reaction: 3alpha,7alpha-dihydroxy-5beta-cholestan-26-oic acid (MNXM1107208) [side 1] = 3alpha,7alpha-dihydroxy-5beta-cholestan-26-oic acid (MNXM1107208) [side 2]
Mass and charge balanced. Transport between compartments.
Compounds:
- 3alpha,7alpha-dihydroxy-5beta-cholestan-26-oic acid (MNXM1107208; chebi:16577), C27H46O4, charge 0, SMILES CC(CCC[C@@H](C)[C@H]1CC[C@H]2[C@@H]3[C@H](O)C[C@@H]4C[C@H](O)CC[C@]4(C)[C@H]3CC[C@]12C)C(=O)O

The same reaction in each source database:
- BiGG: 3alpha,7alpha-Dihydroxy-5beta-cholestanate [peroxisome] = 3alpha,7alpha-Dihydroxy-5beta-cholestanate [mitochondrion]
- BiGG: 3alpha,7alpha-Dihydroxy-5beta-cholestanate [model boundary] = 3alpha,7alpha-Dihydroxy-5beta-cholestanate [extracellular]
- BiGG: 3alpha,7alpha-Dihydroxy-5beta-cholestanate [model boundary] = 3alpha,7alpha-Dihydroxy-5beta-cholestanate [cytosol]
- BiGG: 3alpha,7alpha-Dihydroxy-5beta-cholestanate [endoplasmic reticulum] = 3alpha,7alpha-Dihydroxy-5beta-cholestanate [cytosol]

Names: Lipid, flip-flop intracellular transport; Exchange of 3Alpha, 7Alpha-Dihydroxy-5Beta-Cholestanate; Sink for 3Alpha, 7Alpha-Dihydroxy-5Beta-Cholestanate; Transport reaction

Source identifiers: BiGG DHCHOLESTANATEtm, BiGG EX_dhcholestanate_e, BiGG SK_dhcholestanate_c, BiGG r1011
MetaNetX MNXR97377
